HdiR regulon
Lactococcus lactis subsp. cremoris MG1363, CollecTF

Regulator gene: A2RKI6

Repressed targets (2):
Operon llmg_1204 to llmg_1205
  - llmg_1204: site ATCAGTTTATCTGAT at NC_009004.1:1172486-1172500, EMSA, Northern blot, Visual sequence inspection, PMID 14617183
  - llmg_1205
